MNXR95164: EX C01659 LPAREN e RPAREN

Reaction: acrylamide [side 1] = acrylamide [side 2]
Mass and charge balanced. Transport between compartments.
Compounds:
- acrylamide (MNXM3208; chebi:28619), C3H5NO, charge 0, SMILES C=CC(N)=O

The same reaction in each source database:
- BiGG AAtr: Acrylamide [cytosol] = Acrylamide [extracellular]
- BiGG EX_aa_e (EX C01659 LPAREN e RPAREN): Acrylamide [model boundary] = Acrylamide [extracellular]
- ModelSEED rxn10941 (EX_C01659_e; AAtr; acrylamidetransportviadiffusion): Acrylamide [outside] = Acrylamide [inside]
